Organism: Mus musculus

Ligands in cell-cell communication lists:
- Thiamine: listed by MEBOCOST; metabolite transporter; PMID 28284395

Receptor: Slc19a3
Protein name: Thiamine transporter 2